Organism: Homo sapiens
Source: CollecTRI
Content: signed transcription factor to target gene interactions collected from curated and text-mined resources

Repressed targets (1):
- CDH1 (cadherin 1): ExTRI, TRRUST; PMID 17130829, 21908891

Targets with no sign in the literature, counted as activated by default (5):
- CALCA (calcitonin related polypeptide alpha): ExTRI; PMID 16940172
- CDKN2B (cyclin dependent kinase inhibitor 2B): ExTRI; PMID 18625718, 22560925
- HP (haptoglobin): ExTRI; PMID 16940172
- ERBB3 (erb-b2 receptor tyrosine kinase 3): ExTRI; PMID 20661224
- EEF1A2 (eukaryotic translation elongation factor 1 alpha 2): ExTRI; PMID 18661515

Transcription factor: ZNF217 (zinc finger protein 217)
